A KEGG ortholog group

This ortholog is NEDD8 ultimate buster 1.
KEGG ortholog K29014
Symbol: NUB1

[Genes in model organisms]
Homo sapiens (human): NUB1
Drosophila melanogaster (fruit fly): CG15445, CG5111
Arabidopsis thaliana (thale cress): NUB1
Oryza sativa japonica (Japanese rice): 4337186
